Chondroitin
Bos taurus, Comparative Toxicogenomics Database, MeSH D002807

Effects on cell and tissue processes:
- [Cadmium results in increased chondroitin sulfate biosynthetic process] which results in increased secretion of Chondroitin, in Aorta, Endothelial Cells, Cells, Cultured (PMID 37532579)
